Reaction: n-acetylaralkylamine (MNXM168498) + H2O (WATER) = acetate (MNXM26) + Aralkylamine (MNXM730120)
Not balanced or not checked.
Compounds:
- n-acetylaralkylamine (MNXM168498; chebi:21603)
- H2O (WATER; mnx:WATER), H2O, charge 0, SMILES [H]O[H]
- acetate (MNXM26; chebi:30089), C2H3O2, charge -1, SMILES CC(=O)[O-]
- Aralkylamine (MNXM730120; seedM:cpd01299), H3N*, charge 1, SMILES [*][N+]([H])([H])[H]

The same reaction in each source database:
- ModelSEED: H2O + N-Acetylaralkylamine = Acetate + Aralkylamine

Names: N- Acetylarylalkylamine amidohydrolase; R04727; arylalkyl acylamidase
EC numbers: 3.5.1.76 (arylalkyl acylamidase)
Source identifiers: ModelSEED rxn03232
MetaNetX MNXR134468
